Target: DTNBP1
Organism: Homo sapiens
Identifier: Q96EV8
Protein name: Dysbindin

Regulation collected from pathway and interaction resources:
- TRIM32 (E3 ubiquitin-protein ligase TRIM32) inhibits DTNBP1 [HINT, Lit-BM-17, SIGNOR; PMID 19349376, 33961781, 26186194]
- VRK2 (Serine/threonine-protein kinase VRK2) inhibits DTNBP1 [PhosphoSite, SIGNOR, Sparser; PMID 30062698]
- AR (Androgen receptor) regulates transcription of DTNBP1 [HTRIdb; PMID 20610535]
- FOXP3 (Forkhead box protein P3) regulates transcription of DTNBP1 [HTRIdb; PMID 20554955]
- Phosphorylation at Ser297 by VRK2 [PhosphoSite, SIGNOR, Sparser; PMID 30062698]
- Phosphorylation at Ser299 by VRK2 [PhosphoSite, SIGNOR, Sparser; PMID 30062698]
- Binding partners, no direction known: ABI3 [HPRD, SPIKE; PMID 16189514]; ARFIP2 [HPRD, SPIKE; PMID 16189514]; BLOC1S1 [HINT, SPIKE; PMID 15102850, 22203680, 33961781, 17145710]; BLOC1S2 [HINT, SPIKE; PMID 15102850, 22203680, 33961781, 17145710]; BLOC1S3 [HINT, SPIKE; PMID 15102850, 22203680, 33961781, 17145710]; BLOC1S5 [HINT, HPRD, IntAct, Lit-BM-17, SPIKE; PMID 15102850, 16448387, 22203680, 33961781, 26186194, 17145710]; BLOC1S6 [HINT, HPRD, HuRI, IntAct, Lit-BM-17, SPIKE; PMID 15102850, 16448387, 22203680, 33961781, 32296183, 26186194, 17145710]; BRK1 [HINT, IntAct; PMID 33961781, 25416956]; CCND3 [HPRD, SPIKE; PMID 16189514]; DGCR6L [HPRD, SPIKE; PMID 16189514]; DTNA [HINT, HPRD, SPIKE; PMID 16448387, 33961781, 11316798, 16713569]; DTNB [HINT, HPRD; PMID 16448387, 11316798]; EXOC4 [HINT, Lit-BM-17, SPIKE; PMID 33961781, 17043677, 26186194]; EXOC7 [HINT, Lit-BM-17; PMID 33961781, 17043677, 26186194]; NCK1 [DOMINO, SPIKE; PMID 17474147]; NDN [BioGRID, HINT, Lit-BM-17; PMID 21502952, 26871637, 24722188]; PIK3R1 [DOMINO, SPIKE; PMID 17474147]; PLCG1 [DOMINO, InnateDB, SPIKE; PMID 17474147]; SNAPIN [HINT, HPRD, HuRI, IntAct, Lit-BM-17, SPIKE; PMID 15102850, 16448387, 22203680, 33961781, 23414517, 32296183, 26186194, 17145710]; SYBU [HINT, Lit-BM-17, SPIKE; PMID 33961781, 17043677, 26186194]; TXLNB [HINT, IntAct; PMID 33961781, 25416956]

Intercellular roles and location: intracellular